# gallbladder neoplasm
Organism: Homo sapiens
Source: DisGeNet, disease

Members (10):
- BCL2, CCKAR, EGFR, ERBB2, ERBB3, ERBB4, KEAP1, KRAS, TP53, UCHL1